# KICSTOR complex
Organism: Homo sapiens
Source: HGNC, mainclass

Members (4):
ITFG2, KICS2, KPTN, SZT2